Complex: Oligosaccharyltransferase B complex
Organism: Drosophila melanogaster
Complex Portal accession: CPX-8803

Transfers the dolicholphosphate-linked core oligosaccharide to selected Asn-X-Ser/Thr sequences of the nascent polypeptide chain, a key step in N-glycosylation of secretory and membrane-bound proteins in the lumen of the endoplasmic reticulum.

Gene Ontology: endoplasmic reticulum membrane (GO:0005789); oligosaccharyltransferase complex (GO:0008250); oligosaccharyl transferase activity (GO:0004576)

Components:
CG33774 (Dolichyl-diphosphooligosaccharide--protein glycosyltransferase subunit Ost4, UniProt A1Z7U3)
Ost48 (Dolichyl-diphosphooligosaccharide--protein glycosyltransferase 48 kDa subunit, UniProt Q24319)
CG33303 (UniProt Q76NQ0)
OstDelta (UniProt Q7K110)
CG31460 (Protein KRTCAP2 homolog, UniProt Q8INQ7)
Ostgamma (UniProt Q8SY53)
Dad1 (Dolichyl-diphosphooligosaccharide--protein glycosyltransferase subunit DAD1, UniProt Q9VLM5)
CG9662 (Oligosaccharyltransferase complex subunit C, UniProt Q9VQP9)
kud (Transmembrane protein 258, UniProt Q9VVA8)
Stt3B (UniProt Q9XZ53)

EC: 2.4.99.18
Rhea reactions: RHEA:22980
Evidence: biological system reconstruction evidence based on inference from background scientific knowledge used in manual assertion (ECO:0005547)
References: PMID 25940448